Curated chemical-gene interactions, Comparative Toxicogenomics Database
Organism: Mus musculus

Interactions in context:
- the compound binds to and results in decreased activity of EDNRA protein (PMID 18516094)

Compound: Atrasentan (MeSH D000077868)
